A KEGG ortholog group

Reactions catalysed:
* Paspaline B + NADPH + H+ + Oxygen <=> 12-Demethyl-11,12-dehydropaspaline + NADP+ + H2O + Formate (R10356)
* Paspaline + 2 NADPH + 2 H+ + 2 Oxygen <=> Paspaline B + 2 NADP+ + 3 H2O (R10371)
* Terpendole E + 4 NADPH + 4 Oxygen + 4 H+ <=> 13-Desoxyterpendole I + Formate + 4 NADP+ + 5 H2O (R10376)

Pathways:
* Indole diterpene alkaloid biosynthesis (map00403)
* Biosynthesis of secondary metabolites (map01110)

This ortholog is cytochrome P450 monooxygenase.
KEGG ortholog K18392
Symbol: LTMP, TERP
EC: 1.14.13.-

References:
* Saikia S et al. Functional analysis of an indole-diterpene gene cluster for lolitrem B biosynthesis in the grass endosymbiont Epichloe festucae. FEBS Lett 586:2563-9 (2012) doi:10.1016/j.febslet.2012.06.035
* Motoyama T et al. Terpendole E, a kinesin Eg5 inhibitor, is a key biosynthetic intermediate of indole-diterpenes in the producing fungus Chaunopycnis alba. Chem Biol 19:1611-9 (2012) doi:10.1016/j.chembiol.2012.10.010
